Organism: Homo sapiens

Regulation collected from pathway and interaction resources:
1. CTCF (Transcriptional repressor CTCF) induces transcription of [this gene product] [DoRothEA-A, ORegAnno, PAZAR, DoRothEA confidence A; PMID 22951020]
2. FOXP3 (Forkhead box protein P3) regulates transcription of [this gene product] [HTRIdb; PMID 20554955]

Intercellular roles and location: intracellular, transmembrane

Target: POMT2
Identifier: Q9UKY4
Protein name: Protein O-mannosyl-transferase 2